Curated chemical-gene interactions, Comparative Toxicogenomics Database
Organism: Canis lupus familiaris

Effects on cell and tissue processes:
- the compound results in increased cell death, in Liver, Hepatocytes (PMID 25660481)
- the compound affects cell growth, in Bone Marrow, Mesoderm, Enterocytes, Cells, Cultured (PMID 25976427)
- the compound affects cell growth, in Bone Marrow, Mesoderm, Stem Cells, Cells, Cultured (PMID 25976427)
- the compound results in decreased cell population proliferation, in Kidney Tubules, Proximal, Cells, Cultured (PMID 25458622)

Compound: cinnamon oil, bark (MeSH C510046)
